PPM1D (Homo sapiens): relations recorded in NCI Pathway Interaction Database
Pathway Commons derived these pairs by rule from the database's reactions. Any PMIDs belong to those reactions, and may not test the pair.

PPM1D controls phosphorylation of MDM2 [PMID 10611322, 11331603, 17936559].